Plin1, perilipin 1 (Rattus norvegicus)
======================================

Lipid-related gene in the LIPID MAPS Proteome Database (LMP012537). Gene ID 25629. UniProt P43884.

Synonyms: Plin; PERIA;
Alternate names: perilipin-1; PERI; lipid droplet-associated protein;
Map Location: 1q31
Summary: may play a role in lipid metabolism [RGD, Feb 2006]
Function: Modulator of adipocyte lipid metabolism. Coats lipid storage droplets to protect them from breakdown by hormone- sensitive lipase (HSL). Its absence may result in leanness. Plays a role in unilocular lipid droplet formation by activating CIDEC. Their interaction promotes lipid droplet enlargement and directional net neutral lipid transfer. May modulate lipolysis and triglyceride levels (By similarity)
Ptm: Major cAMP-dependent protein kinase substrate in adipocytes, also dephosphorylated by PP1. When phosphorylated, may be maximally sensitive to HSL. When unphosphorylated, may play a role in the inhibition of lipolysis, by acting as a barrier in lipid droplet
Ptm: The N-terminus is blocked.
Similarity: Belongs to the perilipin family
Subcellular Location: Endoplasmic reticulum . Lipid droplet. Note=Lipid droplet surface-associated.
Subunit: Interacts with ABHD5. Interacts with CIDEC (By similarity)
Tissue Specificity: Adipocytes.
KEGG pathways: PPAR signaling pathway
GO process: lipid metabolic process (IEA)
GO component: endoplasmic reticulum (IEA); lipid particle (IDA)
Domains: Perilipin